pyrathiazine
Homo sapiens, Comparative Toxicogenomics Database, MeSH C017691

Pyrathiazine results in decreased activity of protein:
- KCNH2 (PMID 28551711)
